L-alanine biosynthesis III (MetaCyc pathway; reactions matched in BKMS-react)

- cysteine desulfurase (EC 2.8.1.7) [Homo sapiens NFS1; Mus musculus Nfs1; Saccharomyces cerevisiae S288C NFS1; Escherichia coli K-12 csdA, iscS, sufS; Arabidopsis thaliana NFS2, NIFS1; Bacillus subtilis subsp. subtilis str. 168 iscS1, iscS2, nifS, sufS]: L-cysteine + unsulfurated [sulfur carrier] = L-alanine + sulfurated [sulfur carrier]
   note: natural substrates
   ids: MetaCyc RXN-12588
Gene names in square brackets are Swiss-Prot proteins with that EC number.